MNXR106131: Resistance-Nodulation-Cell Division (RND)

Reaction: hydrogencarbonate (MNXM1094693) [side 1] + 2,4-dinitrophenyl-S-glutathione (MNXM1101886) [side 1] + leukotriene D4 (MNXM162546) [side 2] = hydrogencarbonate (MNXM1094693) [side 2] + 2,4-dinitrophenyl-S-glutathione (MNXM1101886) [side 2] + leukotriene D4 (MNXM162546) [side 1]
Mass and charge balanced. Transport between compartments.
Compounds:
- hydrogencarbonate (MNXM1094693; chebi:17544), CHO3, charge -1, SMILES [H]OC(=O)[O-]
- 2,4-dinitrophenyl-S-glutathione (MNXM1101886; chebi:133977), C16H18N5O10S, charge -1, SMILES [NH3+][C@@H](CCC(=O)N[C@@H](CSC1=C([N+](=O)[O-])C=C([N+](=O)[O-])C=C1)C(=O)NCC(=O)[O-])C(=O)[O-]
- leukotriene D4 (MNXM162546; chebi:63166), C25H39N2O6S, charge -1, SMILES CCCCC/C=C\C/C=C\C=C\C=C\[C@@H](SC[C@H]([NH3+])C(=O)NCC(=O)[O-])[C@@H](O)CCCC(=O)[O-]
EC numbers: 2.A.60.1.5

The same reaction in each source database:
- BiGG r2234 (Resistance-Nodulation-Cell Division (RND)): Bicarbonate [extracellular] + Leukotriene D4 ER [cytosol] + S-glutathionyl-2-4-dinitrobenzene [extracellular] = Bicarbonate [cytosol] + Leukotriene D4 ER [extracellular] + S-glutathionyl-2-4-dinitrobenzene [cytosol]
- VMH r2234: Bicarbonate [cytosol] + Leukotriene D4 [extracellular] + 1-(S-Glutathionyl)-2,4-Dinitrobenzene [cytosol] => Bicarbonate [extracellular] + Leukotriene D4 [cytosol] + 1-(S-Glutathionyl)-2,4-Dinitrobenzene [extracellular]
